Hoxb5 (homeobox B5)
Mus musculus, TRRUST v2

Content: regulatory links found by sentence-based text mining and checked by hand

Targets, direction not stated (1):
- Foxd3 (forkhead box D3): PMID 25220476
